Organism: Homo sapiens

Regulation collected from pathway and interaction resources:
1. GSK3B (Glycogen synthase kinase-3 beta) acts on [this gene product] [PhosphoSite, Sparser, iPTMnet; PMID 22022399, 24390485, 25871347, 29409506]
2. [this gene product] ([this gene product]) activates [this gene product] [SPIKE; PMID 18158309, 18635577]
3. UBE2I (SUMO-conjugating enzyme UBC9) activates [this gene product] [SIGNOR, SPIKE; PMID 19744555, 20209145]
4. DDX20 (Probable ATP-dependent RNA helicase DDX20) activates [this gene product] [SIGNOR; PMID 16153597]
5. LATS1 (Serine/threonine-protein kinase LATS1) activates [this gene product] [Lit-BM-17, SIGNOR, SPIKE; PMID 20407010]
6. PAK1 (Serine/threonine-protein kinase PAK 1) acts on [this gene product] [HPRD, HPRD-phos, PhosphoPoint, PhosphoSite, iPTMnet, phosphoELM; PMID 12560069]
7. SIRT1 (NAD-dependent protein deacetylase sirtuin-1) inhibits [this gene product] [SIGNOR, SPIKE; PMID 19010791]
8. Transcription factors without a cited paper, each regulates transcription of [this gene product]: [this gene product] [TFe, DoRothEA confidence A]
9. hsa-miR-133b targets the mRNA of [this gene product] [miRTarBase; PMID 23810756]
10. Sumoylation at Lys25 by UBE2I [SIGNOR; PMID 19744555]
11. Phosphorylation at Ser33 by GSK3B [PhosphoSite, Sparser; PMID 29409506]
12. Phosphorylation at Ser263 by PAK1 [HPRD, KEA, phosphoELM; PMID 12560069]

Intercellular roles and location: intracellular

Target: FOXL2
Identifier: P58012
Protein name: Forkhead box protein L2